IL1RAP: innate immunity interactions
Curated in InnateDB. Organism: Homo sapiens.

Complex of 3 interactors (physical association). anti tag coimmunoprecipitation, kidney cell line, PMID 9430229
Complex of 3 interactors (physical association). coimmunoprecipitation, kidney cell line, PMID 9430229
Complex of 3 interactors (physical association). isothermal titration calorimetry, PMID 19836339; nuclear magnetic resonance, PMID 19836339; dynamic light scattering, PMID 18450470
Complex of 3 interactors (physical association). x-ray crystallography, PMID 20802483; surface plasmon resonance, PMID 20802483
Complex of 4 interactors (physical association). coimmunoprecipitation, liver cancer cell, PMID 15044087
IL1R1 physically interacts with IL1RAP (physical interaction). anti tag coimmunoprecipitation, epithelial cell, cervical cancer cell line, PMID 9371760; coimmunoprecipitation, epithelial cell, embryonic kidney cell line, PMID 15866876
IL1RAP physically interacts with IRAK1 (physical interaction). anti tag coimmunoprecipitation, epithelial cell, cervical cancer cell line, PMID 9371760; anti tag coimmunoprecipitation, kidney cell line, PMID 9374458
IRAK2 physically interacts with IL1RAP (physical interaction). gst pull down, PMID 12659850
MYD88 physically interacts with IL1RAP (physical interaction). anti tag coimmunoprecipitation, kidney cell line, PMID 9374458; anti tag coimmunoprecipitation, kidney cell line, PMID 15849357; anti tag coimmunoprecipitation, kidney cell line, PMID 13679373
TMED7 physically interacts with IL1RAP (physical interaction). anti tag coimmunoprecipitation, kidney cell line, PMID 12721283
TOLLIP physically interacts with IL1RAP (physical interaction). anti tag coimmunoprecipitation, kidney cell line, PMID 13679373; two hybrid, PMID 10854325